UGT1A1
Organism: Homo sapiens
Identifier: P22309
Protein name: UDP-glucuronosyltransferase 1A1

Regulation collected from pathway and interaction resources:
- HNF1A (Hepatocyte nuclear factor 1-alpha) induces transcription of UGT1A1 [ExTRI, GEREDB, HOCOMOCO, JASPAR, NTNU.Curated, SIGNOR, TRRUST, DoRothEA confidence A; PMID 10462540, 16399341, 18172616, 19541828, 20096102, 9052741]
- NR1I3 (Nuclear receptor subfamily 1 group I member 3) induces transcription of UGT1A1 [DoRothEA-A, ExTRI, HTRI, HTRIdb, SIGNOR, TRRUST, DoRothEA confidence A; PMID 11343253, 12114525, 15557560, 18172616, 19541828]
- AHR (Aryl hydrocarbon receptor) induces transcription of UGT1A1 [ExTRI, Pavlidis2021, SIGNOR, TRRUST, DoRothEA confidence D; PMID 15958654, 18172616, 19525444, 20201778]
- NR1I2 (Nuclear receptor subfamily 1 group I member 2) induces transcription of UGT1A1 [ExTRI, SIGNOR, TRRUST, DoRothEA confidence D; PMID 15557560, 18172616, 19541828, 22829544]
- NR3C1 (Glucocorticoid receptor) induces transcription of UGT1A1 [ExTRI, GEREDB, NTNU.Curated, SIGNOR, TRRUST, DoRothEA confidence D; PMID 15557560, 16817017, 18172616, 19541828]
- CEBPA (CCAAT/enhancer-binding protein alpha) induces transcription of UGT1A1 [ExTRI, NTNU.Curated; PMID 9614204]
- hsa-miR-486-3p targets the mRNA of UGT1A1 [miRTarBase; PMID 33432840]
- 54671008 inhibits UGT1A1 [SIGNOR; PMID 21030469]
- Small molecules without a cited paper, each acts on UGT1A1: 10113978, 10288191, 176870, 2723601, 30323, 31703, 5743, 5978, 60838, 60953, 6253, 644241, 667490, 6918638 [CancerDrugsDB]

Intercellular roles and location: intracellular, receptor, transmembrane